Data on one enzyme class from the literature (BRENDA) (part 7 of 14)
Reaction: Narrow endopeptidase specificity. Cleaves Pro-Leu-Ala-Gln-Ala-/-Val-Arg-Ser-Ser-Ser in the membrane-bound, 26-kDa form of tumor necrosis factor alpha (TNFalpha). Similarly cleaves other membrane-anchored, cell-surface proteins to 'shed' the extracellular domains
Function in Homo sapiens: physiological function (Porphyromonas gingivalis challenge results in a concentration-dependent enhancement of TACE messenger RNA expression and protein release by Jurkat cells. The induction of TACE by T-cells in response to Porphyromonas gingivalis may in turn favour the shedding of host cell-bound cytokines into the local microenvironment, potentially amplifying the inflammatory response) [Bostanci 2009]; physiological function (the enzyme increases receptor activator of nuclear factor-kappaB ligand secretion and decreases osteoprotegerin protein expression in osteoblasts) [Lee 2011]; malfunction (ADAM17 knockdown leads to a dramatic cell growth suppression in NCI-H292 cells) [Baumgart 2010]; physiological function (ADAM17 regulates epidermal growth factor receptor expression through the activation of Notch1 in non-small cell lung cancer. ADAM17 mediates cell growth, survival, and tumorigenicity by epidermal growth factor receptor-independent mechanisms) [Baumgart 2010]; malfunction (inhibition of ADAM17 leads to the upregulation of transforming growth factor-beta signaling) [Malapeira 2011]; physiological function (through the cleavage of vasorin, ADAM17 controls transforming growth factor-beta-mediated epithelial-to-mesenchymal transition) [Malapeira 2011]; physiological function (treatment of cells with TPI2155-14 and TPI2155-17, specific inhibitors for ADAM-17 protease, results in a significant decrease in non-membrane bound form of neprilysin, EC 3.4.24.11, activity in media, implicating a possible role for ADAM-17 in neprilysin release) [Kuruppu 2014]; physiological function (angiotensin II treatment of Huh-7 cells leads to angiotensin II type 1 receptor-dependent metalloproteinase mediated shedding of ACE2 while transfection with siTACE prevents shedding of ACE2) [Patel 2014]; physiological function (inhibitor TAPI-1, as well as antagonists of epidermal growth factor receptor and angiotensin II type-1 receptor, attenuate angiotensin II-induced epidermal growth factor receptor transactivation and proliferation of LI90 cells. Silencing of ADAM17 inhibits angiotensin II-induced secretion of mature amphiregulin in addition to epidermal growth factor receptor transactivation) [Oikawa 2014]; physiological function (ectopic over-expression of ADAM17 results in increased cell proliferation. ADAM17 promotes G1 to S phase transition concomitantly with upregulation of cyclin E, CDK2 and downregulation of p21 and p27 proteins. ADAM17 over-expression cells show more TGF-alpha released to the supernatant and activate the EGFR/PI3K/AKT pathway. Silencing ADAM17 leads to the opposite effect. Both siRNAs knockdown of ADAM17 and blocking the EGFR/PI3K/AKT pathway cause downregulation of cyclin E,CDK2,and upregulation of p21 and p27 in prostate cancer cells) [Lin 2012]
Function in Homo sapiens: physiological function (overexpression of ADAM10 and ADAM17 increase cleavage of cell surface VEGF receptor Flt while knockdown of ADAM10 and ADAM17 reduce N-terminal cleavage suggesting that these metalloproteases are responsible for Flt1 cleavage) [Raikwar 2014]; physiological function (from one hand, ADAM17 is neuroprotective, since it cleaves amyloid precursor protein as alpha-secretase to inhibit Abeta generation. From the other hand, ADAM17 is neurotoxic, since it is also the sheddase of many pro-inflammatory factors) [Qian 2016]; malfunction (enzyme inhibition prevents progression of aneurysmal growth. Enzyme deficiency in smooth muscle and endothelial cells is sufficient to suppress thoracic aortic aneurysm dilation markedly. Enzyme deficiency in smooth muscle cells prevented the contractile-to-synthetic phenotypic switching in these cells after TAA induction, preventing perivascular fibrosis, inflammation, and adverse aortic remodeling. Loss of enzyme in endothelial cells protects the integrity of the intimal barrier by preserving the adherens junction (vascular endothelial-cadherin) and tight junctions (junctional adhesion molecule-A and claudin)) [Shen 2018]; physiological function (the increased expression of the enzyme promotes the progression of gastric cancer, potentially via Notch and/or Wnt signaling pathway activation) [Li 2019]
Expression in Homo sapiens: up-regulated (metalloproteases ADAM-9, ADAM-15, and ADAM-17 are upregulated in advanced human atherosclerotic lesions in samples from carotid, aortic, and femoral territories compared to samples from internal thoracic artery free of atherosclerotic plaques) [Oksala 2009]; up-regulated (granulocyte-macrophage colony-stimulating factor GM-CSF and interleukin-4 in combination potently up-regulate tumor necrosis factor-alpha coverting enzyme TACE and activity in monocytes, causing ectodomain shedding of M-CSF receptor) [Hiasa 2009]; up-regulated (infection of AGS cells with wild-type H pylori or an H pylori cagL-deficient isogenic mutant that also contains a wild-type version of cagL, P12DeltacagL/cagL, represses HKalpha promoter-Luc reporter activity and stimulates ADAM17 activity. Both responses are inhibited by point mutations in the nuclear factor-kappaB binding site of HKalpha or by infection with P12DeltacagL) [Saha 2010]; down-regulated (increased TACE mRNA expression in anti-Ro/SSA antibodies-treated salivary gland epithelial cells is restored to normal levels by Adalimumab treatment) [Sisto 2009b]; up-regulated (dose-dependent increase of TACE mRNA expression in anti-Ro/SSA antibodies-treated salivary land epithelial cells, followed by internalization, pro-domain shedding and activation of TACE protein, suggesting that increased TACE activity is necessary for the release of TNF-alpha observed in anti-Ro/SSA antibodies-stimulated salivary gland epithelial cells. Adalimumab treatment brings TACE mRNA and surface TACE expression to levels similar to those observed in untreated salivary gland epithelial cells) [Sisto 2009b]; up-regulated (transcription factor Sp1 binds to the ADAM17 promoter, and Sp1 regulates ADAM17 expression under hypoxia. Suppression of Sp1 decreases invasiveness and migration in U87 tumor cells) [Szalad 2009]; ADAM-17 mRNA remains at control levels when treated with IL-1beta and IFN-gamma [Hurst 2009]; up-regulated (ADAM-17 mRNA increases, but not significantly upon treatment with TNF -alpha and TGF-beta1) [Hurst 2009]; up-regulated (expression of ADAM-17 is significantly increased in gallbladder carcinoma with high histological grade and pT stage compared with low histological grade and pT stage tumors and is not associated with patients gender, age, histological type, and resection margin involvement) [Wu 2011]; up-regulated (Porphyromonas gingivalis challenge results in a concentration-dependent enhancement of TACE messenger RNA expression and protein release by Jurkat cells. TLCK treatment or heat treatment of Porphyromonas gingivalis culture supernatants decreases TACE release to control levels) [Bostanci 2009]
Expression in Homo sapiens: down-regulated (stimulation of lung epithelial A549 tumor cells with phorbol-12-myristate-13-acetate leads to the downregulation of the surface expressed mature form of the enzyme) [Groth 2016]; up-regulated (in aneurysmal thoracic aorta from patients, the enzyme Is increased in tunica media and intima) [Shen 2018]; up-regulated (the enzyme is significantly upregulated in gastric cancer and positive metastatic lymph node tissues) [Li 2019]; down-regulated (protein kinase C-activating phorbol ester PMA, often used as a strong inducer of the enzyme, causes not only proteolysis by the enzyme but also a rapid increase of the mature protease at the cell surface. This is followed by internalisation and subsequent degradation of the protease. Eventually, this leads to a substantial downregulation of mature enzyme) [Lorenzen 2016]; up-regulated (cultured HL-60 neutrophils exposed to tobacco smoke extract show increased enzyme content) [Folkesson 2015]
Localisation in Homo sapiens: membrane [Buxbaum 1998, Milla 1999, Mohan 2002, Lee 2011, Duesterhoeft 2015, Shen 2018, Pavlenko 2019, Folkesson 2015]; cytosol (cytosolic tail of TACE precedes TACE activation) [Milla 1999]; cytoplasm (cytoplasmic tail) [Moss 1999, Nelson 1999, Becherer 2000, Schloendorff 2000]; membrane (microsomal membrane, transmembrane domain) [Moss 1999]; membrane (membrane-bound) [Becherer 2000, Gottschalk 2000, Reddy 2000, Schloendorff 2000, Garton 2001, Rabinowitz 2001, Xue 2001, Black 2002, Sunnarborg 2002, Xu 2002]; cell surface [Doedens 2000, Schloendorff 2000, Zhang 2000, Tsou 2001, Black 2002]; cytoplasm [Doedens 2000, Reddy 2000, Skovronsky 2001, Black 2002]; endoplasmic reticulum [Schloendorff 2000]; Golgi apparatus (proximal Golgi) [Schloendorff 2000]; Golgi apparatus [Skovronsky 2001, Black 2002]; microsome [Mohan 2002]; plasma membrane [Xu 2002, Obeid 2007]; cytoplasm (TACE is located in the cytoplasm of IFN gamma-treated cells) [Obeid 2007]; membrane (detergent-resistant membrane microdomain, i.e. regions of the membrane enriched in cholesterol and sphingolipids) [Boutet 2009]; cytoplasm (ADAM-17 is located diffusely within the cell cytoplasm, and treatment with TNF-alpha does not alter the level of expression or the cytoplasmic distribution of ADAM-17) [Hurst 2009]; ADAM17 localizes to bifurcations in invading sprouts [Kwak 2009]; exosome [Groth 2016]; cell surface (most mature ADAM17 is localised intracellularly, with only a small amount at the cell surface) [Lorenzen 2016]
Source tissue in Homo sapiens: embryo [Buxbaum 1998, Skovronsky 2001, Vincent 2001, Black 2002, Parkin 2002]; fibroblast [Buxbaum 1998, Brou 2000, Reddy 2000, Zhang 2000, Tsou 2001, Vincent 2001, Black 2002, Parkin 2002, Sunnarborg 2002]; blood (peripheral blood T-cells) [Cerretti 1999]; bone marrow [Cerretti 1999, Brou 2000]; brain [Cerretti 1999, Vincent 2001, Hurst 2009]; endothelium [Cerretti 1999, Garton 2001, Rabinowitz 2001, Tsou 2001]; kidney [Cerretti 1999, Schloendorff 2000, Vincent 2001, Parkin 2002]; lung [Cerretti 1999]; monocyte [Cerretti 1999, Milla 1999, Moss 1999, Becherer 2000, Brou 2000, Doedens 2000, Skovronsky 2001, Obeid 2007]; muscle [Cerretti 1999, Xu 2002]; epithelium (glandular epithelial cells) [Gottschalk 2000]; leukocyte [Reddy 2000, Schaff 2008]; myocyte [Satoh 2000]; fibroblast (dermal fibroblasts) [Garton 2001]; blood [Rabinowitz 2001, Xue 2001, Parkin 2002, Condon 2007, Yu 2010]; brain (neocortex, cerebellum, pyramidal neurons of the cerebral cortex and granular cell layer neurons in the hippocampus) [Skovronsky 2001]; macrophage [Skovronsky 2001, Xu 2002]; neuron [Skovronsky 2001, Tsou 2001]; epithelium [Tsou 2001]; lung (adenocarcinoma cells) [Lee 2002]; adipocyte (adipose tissue) [Xu 2002]; thymocyte [Xu 2002]; aorta (atherosclerotic lesions of apolipoprotein E-deficient mice) [Canault 2006a]; HeLa cell [Zatovicova 2005, Lorenzen 2016]; HT-29 cell [Zatovicova 2005]; SiHa cell [Zatovicova 2005]; pancreas (ADAM17/TACE mRNA is expressed in 3 of 10 normal pancreatic tissues, 6 of 8 samples from patients with chronic pancreatitis) [Ringel 2006]; pancreatic cancer cell line (ADAM17/TACE mRNA is expressed in 10 of 10 PDAC tissues. ADAM17/TACE mRNA expression is down-regulated in pancreatic cancer cells arrested in G2 -M phase. Critical involvement of ADAM17/TACE in the invasion behavior of pancreatic cancer cells) [Ringel 2006]; pancreatic ductal adenocarcinoma cell (ADAM17/TACE mRNA is expressed in 10 of 10 PDAC tissues. ADAM17/TACE expression is a later event in progression of pancreatic intraepithelial neoplasia to pancreatic ductal adenocarcinoma) [Ringel 2006]; blood platelet [Bergmeier 2004, Brill 2009]; SH-SY5Y cell [Allinson 2004]; nerve (sural nerve biopsies from Guillain-Barre syndrome patients. ADAM-17-expressing T cells can be localized primarily within the epi- and perineurium, whereas in control sections from patients with non-inflammatory neuropathies, no axpression can be depected. The enzyme may contribute to the pathogenesis of inflammatory demyelination of the peripheral nervous system) [Kurz 2005]
Source tissue in Homo sapiens: artery (atherosclerotic plaque) [Canault 2007]; neutrophil [Walcheck 2006, Wang 2013]; HEK-293 cell [Qu 2007, Raikwar 2014, Groth 2016, Lorenzen 2016]; marrow cell [Obeid 2007]; NB-4 cell [Obeid 2007]; breast cancer cell line (TACE expression measured by immunohistochemical analysis is observed in 183 of 383 breast carcinomas. TACE expression is predominantly seen in tumors with high levels of released human epidermal growth factor-4 receptor intracellular domain (4ICD) and membranous human epidermal growth factor-4 receptor) [Kirkegaard 2008]; ovary cancer cell line (TACE expression measured by immunohistochemical analysis is observed in 39 of 217 ovarian carcinomas.TACE expression is predominantly seen in tumors with high levels of released human epidermal growth factor-4 receptor intracellular domain (4ICD) and membranous human epidermal growth factor-4 receptor) [Kirkegaard 2008]; prostate cancer cell line (TACE expression measured by immunohistochemical analysis is observed in 16 of 24 and 17 of 24 hormone-sensitive and hormone-insensitive prostate carcinomas. TACE expression is predominantly seen in tumors with high levels of released human epidermal growth factor-4 receptor intracellular domain (4ICD) and membranous human epidermal growth factor-4 receptor) [Kirkegaard 2008]; gingival fluid (TACE amounts in gingival crevicular fluid are higher in persons with chronic and aggressive periodontitis than in those with gingivitis or in healthy persons. TACE concentrations in gingival crevicular fluid are higher in persons with chronic and aggressive periodontitis than in those with gingivitis, although not significantly higher than in healthy persons. Persons with chronic periodontitis receiving immunosuppressive treatment exhibit over 10fold lower TACE levels than the other periodontitis groups. TACE is positively correlated with probing pocket depth, clinical attachment levels, and receptor activator of NF-kappaB ligand concentrations in gingival crevicular fluid) [Bostanci 2008]; serum [Serwin 2008, Morange 2008]; placenta (by analyzing villous samples representing different gestational ages, it is shown that TACE is continuously expressed in the placentas throughout gestation and that the levels of TACE are positively correlated with the levels of TGF-alpha, heparin-binding epidermal growth factor-like growth factor, and amphiregulin) [Hung 2008]; placental cell line (Villous explant cultures or cytotrophoblastic cells are used. Preadministration of TACE inhibitor in villous explant cultures or transfection of cytotrophoblastic cells with TACE-specific small interference RNA decreases the shedding of heparin-binding epidermal growth factor-like growth factor and amphiregulin. Hypoxia (2% O2) causes an increase in the levels of TACE mRNA and protein in villous explants and primary cytotrophoblastic cells in vitro) [Hung 2008]

Enzyme: EC 3.4.24.86: ADAM 17 endopeptidase.

References:
[Buxbaum 1998] Buxbaum, J.D.; Liu, K.N.; Luo, Y.; Slack, J.L.; Stocking, K.L.; Peschon, J.J.; Johnson, R.S.; Castner, B.J.; Cerretti, D.P.; Black, R.A. Evidence that tumor necrosis factor alpha converting enzyme is involved in regulated alpha-secretase cleavage of the Alzheimer amyloid protein precursor (1998), J. Biol. Chem., 273, 27765-27767.
[Cerretti 1999] Cerretti, D.P. Characterization of the tumor necrosis factor alpha-converting enzyme, TACE/ADAM17 (1999), Biochem. Soc. Trans., 27, 219-223.
[Milla 1999] Milla, M.E.; Leesnitzer, M.A.; Moss, M.L.; Clay, W.C.; Carter, H.L.; Miller, A.B.; Su, J.L.; Lambert, M.H.; Willard, D.H.; Sheeley, D.M.; Kost, T.A.; Burkhart, W.; Moyer, M.; Blackburn, R.K.; Pahel, G.L.; Mitchell, J.L.; Hoffman, C.R.; Becherer, J.D. Specific sequence elements are required for the expression of functional tumor necrosis factor-alpha-converting enzyme (TACE) (1999), J. Biol. Chem., 274, 30563-30570.
[Moss 1999] Moss, M.; Becherer, J.D.; Milla, M.; Pahel, G.; Lambert, M.; Andrews, R.; Frye, S.; Haffner, C.; Cowan, D.; Maloney, P.; Dixon, E.P.; Jansen, M.; Vitek, M.P.; Mitchell, J.; Leesnitzer, T.; Warner, J.; Conway, J.; Bickett, D.M.; Bird, M.; Priest, R.; Reinhard, J.; Lin, P. TNF.alpha. converting enzyme (1999), Metalloproteinases as targets for anti-inflammatory drugs, (Bottomley, K. M. K; Bradshaw, D. ; Nixon, J. S. eds. ), , 187-203.
[Nelson 1999] Nelson, K.K.; Schlondorff, J.; Blobel, C.P. Evidence for an interaction of the metalloprotease-disintegrin tumor necrosis factor alpha convertase (TACE) with mitotic arrest deficient 2 (MAD2), and of the metalloprotease-disintegrin MDC9 with a novel MAD2-related protein, MAD2.beta (1999), Biochem. J., 343, 673-680.
[Becherer 2000] Becherer, J.D.; Lambert, M.H.; Andrews, R.C. The tumor necrosis factor-alpha converting enzyme (2000), Handbook of Experimental Pharmacology, (von der Helm, K. ; Korant, B. C. ; Cheronis, J. C. eds. ), 140, 235-258.
[Brou 2000] Brou, C.; Logeat, F.; Gupta, N.; Bessia, C.; LeBail, O.; Doedens, J.R.; Cumano, A.; Roux, P.; Black, R.A.; Israel, A. A novel proteolytic cleavage involved in notch signaling: the role of the disintegrin-metalloprotease TACE (2000), Mol. Cell, 5, 207-216.
[Doedens 2000] Doedens, J.R.; Black, R.A. Stimulation-induced down-regulation of tumor necrosis factor-alpha converting enzyme (2000), J. Biol. Chem., 275, 14598-14607.
[Gottschalk 2000] Gottschalk, C.; Malberg, K.; Arndt, M.; Schmitt, J.; Roessner, A.; Schultze, D.; Kleinstein, J.; Ansorge, S. Matrix metalloproteinases and TACE play a role in the pathogenesis of endometriosis (2000), Adv. Exp. Med. Biol., 477, 483-486.
[Reddy 2000] Reddy, P.; Slack, J.L.; Davis, R.; Cerretti, D.P.; Kozlosky, C.J.; Blanton, R.A.; Shows, D.; Peschon, J.J.; Black, R.A. Functional analysis of the domain structure of tumor necrosis factor-alpha converting enzyme (2000), J. Biol. Chem., 275, 14608-14614.
[Satoh 2000] Satoh, M.; Nakamura, M.; Satoh, H.; Saitoh, H.; Segawa, I.; Hiramori, K. Expression of tumor necrosis factor-alpha-converting enzyme and tumor necrosis factor-alpha in human myocarditis (2000), J. Am. Coll. Cardiol., 36, 1288-1294.
[Schloendorff 2000] Schloendorff, J.; Becherer, J.D.; Blobel, C.P. Intracellular maturation and localization of the tumor necrosis factor alpha convertase (TACE) (2000), Biochem. J., 347, 131-138.
[Zhang 2000] Zhang, Y.; Jiang, J.; Black, R.A.; Baumann, G.; Frank, S.J. Tumor necrosis factor-alpha converting enzyme (TACE) is a growth hormone binding protein (GHBP) sheddase: the metalloprotease TACE/ADAM-17 is critical for (PMA-induced) GH receptor proteolysis and GHBP generation (2000), Endocrinology, 141, 4342-4348.
[Garton 2001] Garton, K.J.; Gough, P.J.; Blobel, C.P.; Murphy, G.; Greaves, D.R.; Dempsey, P.J.; Raines, E.W. Tumor necrosis factor-alpha-converting enzyme (ADAM17) mediates the cleavage and shedding of fractalkine (CX3CL1) (2001), J. Biol. Chem., 276, 37993-38001.
[Rabinowitz 2001] Rabinowitz, M.H.; Andrews, R.C.; Becherer, J.D.; Bickett, D.M.; Bubacz, D.G.; Conway, J.G.; Cowan, D.J.; Gaul, M.; Glennon, K.; Lambert, M.H.; Leesnitzer, M.A.; McDougald, D.L.; Moss, M.L.; Musso, D.L.; Rizzolio, M.C. Design of selective and soluble inhibitors of tumor necrosis factor-alpha converting enzyme (TACE) (2001), J. Med. Chem., 44, 4252-4267.
[Skovronsky 2001] Skovronsky, D.M.; Fath, S.; Lee, V.M.Y.; Milla, M.E. Neuronal localization of the TNFalpha converting enzyme (TACE) in brain tissue and its correlation to amyloid plaques (2001), J. Neurobiol., 49, 40-46.
[Tsou 2001] Tsou, C.L.; Haskell, C.A.; Charo, I.F. Tumor necrosis factor-alpha-converting enzyme mediates the inducible cleavage of fractalkine (2001), J. Biol. Chem., 276, 44622-44626.
[Vincent 2001] Vincent, B.; Paitel, E.; Saftig, P.; Frobert, Y.; Hartmann, D.; De Strooper, B.; Grassi, J.; Lopez-Perez, E.; Checler, F. The disintegrins ADAM10 and TACE contribute to the constitutive and phorbol ester-regulated normal cleavage of the cellular prion protein (2001), J. Biol. Chem., 276, 37743-37746.
[Xue 2001] Xue, C.B.; He, X.; Corbett, R.L.; Roderick, J.; Wasserman, Z.R.; Liu, R.Q.; Jaffee, B.D.; Covington, M.B.; Qian, M.; Trzaskos, J.M.; Newton, R.C.; Magolda, R.L.; Wexler, R.R.; Decicco, C.P. Discovery of macrocyclic hydroxamic acids containing biphenylmethyl derivatives at P1', a series of selective TNF-alpha converting enzyme inhibitors with potent cellular activity in the inhibition of TNF-alpha release (2001), J. Med. Chem., 44, 3351-3354.
[Black 2002] Black, R.A. Tumor necrosis factor-alpha converting enzyme (2002), Int. J. Biochem. Cell Biol., 34, 1-5.
[Lee 2002] Lee, M.H.; Verma, V.; Maskos, K.; Nath, D.; Knauper, V.; Dodds, P.; Amour, A.; Murphy, G. Engineering N-terminal domain of tissue inhibitor of metalloproteinase (TIMP)-3 to be a better inhibitor against tumour necrosis factor-alpha-converting enzyme (2002), Biochem. J., 364, 227-234.
[Mohan 2002] Mohan, M.J.; Seaton, T.; Mitchell, J.; Howe, A.; Blackburn, K.; Burkhart, W.; Moyer, M.; Patel, I.; Waitt, G.M.; Becherer, J.D.; Moss, M.L.; Milla, M.E. The tumor necrosis factor-alpha converting enzyme (TACE): A unique metalloproteinase with highly defined substrate selectivity (2002), Biochemistry, 41, 9462-9469.
[Parkin 2002] Parkin, E.T.; Trew, A.; Christie, G.; Faller, A.; Mayer, R.; Turner, A.J.; Hooper, N.M. Structure-activity relationship of hydroxamate-based inhibitors on the secretases that cleave the amyloid precursor protein, angiotensin converting enzyme, CD23, and pro-tumor necrosis factor-alpha (2002), Biochemistry, 41, 4972-4981.
[Sunnarborg 2002] Sunnarborg, S.W.; Hinkle, C.L.; Stevenson, M.; Russell, W.E.; Raska, C.S.; Peschon, J.J.; Castner, B.J.; Gerhart, M.J.; Paxton, R.J.; Black, R.A.; Lee, D.C. Tumor necrosis factor-alpha converting enzyme (TACE) regulates epidermal growth factor receptor ligand availability (2002), J. Biol. Chem., 277, 12838-12845.
[Xu 2002] Xu, H.; Uysal, K.T.; Becherer, J.D.; Arner, P.; Hotamisligil, G.S. Altered tumor necrosis factor-alpha (TNF-alpha) processing in adipocytes and increased expression of transmembrane TNF-alpha in obesity (2002), Diabetes, 51, 1876-1883.
[Canault 2006a] Canault, M.; Peiretti, F.; Kopp, F.; Bonardo, B.; Bonzi, M.; Coudeyre, J.; Alessi, M.; Juhan-Vague, I.; Nalbone, G. The TNF alpha converting enzyme (TACE/ADAM17) is expressed in the atherosclerotic lesions of apolipoprotein E-deficient mice: Possible contribution to elevated plasma levels of soluble TNF alpha receptors (2006), Atherosclerosis, 187, 82-91.
[Zatovicova 2005] Zatovicova, M.; Sedlakova, O.; Svastova, E.; Ohradanova, A.; Ciampor, F.; Arribas, J.; Pastorek, J.; Pastorekova, S. Ectodomain shedding of the hypoxia-induced carbonic anhydrase IX is a metalloprotease-dependent process regulated by TACE/ADAM17 (2005), Br. J. Cancer, 93, 1267-1276.
[Ringel 2006] Ringel, J.; Jesnowski, R.; Moniaux, N.; Luettges, J.; Ringel, J.; Choudhury, A.; Batra, S.K.; Kloeppel, G.; Loehr, M. Aberrant expression of a disintegrin and metalloproteinase 17/tumor necrosis factor-alpha converting enzyme increases the malignant potential in human pancreatic ductal adenocarcinoma (2006), Cancer Res., 66, 9045-9053.
[Bergmeier 2004] Bergmeier, W.; Piffath, C.L.; Cheng, G.; Dole, V.S.; Zhang, Y.; von Andrian, U.H.; Wagner, D.D. Tumor necrosis factor-alpha-converting enzyme (ADAM17) mediates GPIba shedding from platelets in vitro and in vivo (2004), Circ. Res., 95, 677-683.
[Allinson 2004] Allinson, T.M.; Parkin, E.T.; Condon, T.P.; Schwager, S.L.; Sturrock, E.D.; Turner, A.J.; Hooper, N.M. The role of ADAM10 and ADAM17 in the ectodomain shedding of angiotensin converting enzyme and the amyloid precursor protein (2004), Eur. J. Biochem., 271, 2539-2547.
[Kurz 2005] Kurz, M.; Pischel, H.; Hartung, H.; Kieseier, B.C. Tumor necrosis factor-alpha-converting enzyme is expressed in the inflamed peripheral nervous system (2005), J. Peripher. Nerv. Syst., 10, 311-318.
[Canault 2007] Canault, M.; Leroyer, A.S.; Peiretti, F.; Leseche, G.; Tedgui, A.; Bonardo, B.; Alessi, M.; Boulanger, C.M.; Nalbone, G. Microparticles of human atherosclerotic plaques enhance the shedding of the tumor necrosis factor-alpha converting enzyme/ADAM17 substrates, tumor necrosis factor and tumor necrosis factor receptor-1 (2007), Am. J. Pathol., 171, 1713-1723.
[Condon 2007] Condon, J.S.; Joseph-McCarthy, D.; Levin, J.I.; Lombart, H.; Lovering, F.E.; Sun, L.; Wang, W.; Xu, W.; Zhang, Y. Identification of potent and selective TACE inhibitors via the S1 pocket (2007), Bioorg. Med. Chem. Lett., 17, 34-39.
[Walcheck 2006] Walcheck, B.; Herrera, A.H.; St.Hill, C.; Mattila, P.E.; Whitney, A.R.; De Leo, F.R. ADAM17 activity during human neutrophil activation and apoptosis (2006), Eur. J. Immunol., 36, 968-976.
[Schaff 2008] Schaff, U.; Mattila, P.E.; Simon, S.I.; Walcheck, B. Neutrophil adhesion to E-selectin under shear promotes the redistribution and co-clustering of ADAM17 and its proteolytic substrate L-selectin (2008), J. Leukocyte Biol., 83, 99-105.
[Qu 2007] Qu, D.; Wang, Y.; Esmon, N.L.; Esmon, C.T. Regulated endothelial protein C receptor shedding is mediated by tumor necrosis factor-alpha converting enzyme/ADAM17 (2007), J. Thromb. Haemost., 5, 395-402.
[Obeid 2007] Obeid, D.; Nguyen, J.; Lesavre, P.; Bauvois, B. Differential regulation of tumor necrosis factor-alpha-converting enzyme and angiotensin-converting enzyme by type I and II interferons in human normal and leukemic myeloid cells (2007), Oncogene, 26, 102-110.
[Kirkegaard 2008] Kirkegaard, T.; Naresh, A.; Sabine, V.S.; Tovey, S.M.; Edwards, J.; Dunne, B.; Cooke, T.G.; Jones, F.E.; Bartlett, J.M. Expression of tumor necrosis factor alpha converting enzyme in endocrine cancers (2008), Am. J. Clin. Pathol., 129, 735-743.
[Bostanci 2008] Bostanci, N.; Emingil, G.; Afacan, B.; Han, B.; Ilgenli, T.; Atilla, G.; Hughes, F.J.; Belibasakis, G.N. Tumor necrosis factor-alpha-converting enzyme (TACE) levels in periodontal diseases (2008), J. Dent. Res., 87, 273-277.
[Serwin 2008] Serwin, A.B.; Sokolowska, M.; Dylejko, E.; Chodynicka, B. Tumour necrosis factor (TNF-alpha) alpha converting enzyme and soluble TNF-alpha receptor type 1 in psoriasis patients in relation to the chronic alcohol consumption (2008), J. Eur. Acad. Dermatol. Venereol., 22, 712-717.
[Morange 2008] Morange, P.E.; Tregouet, D.A.; Godefroy, T.; Saut, N.; Bickel, C.; Rupprecht, H.J.; Lackner, K.; Barbaux, S.; Poirier, O.; Peiretti, F.; Nalbone, G.; Juhan-Vague, I.; Blankenberg, S.; Tiret, L. Polymorphisms of the tumor necrosis factor-alpha (TNF) and the TNF-alpha converting enzyme (TACE/ADAM17) genes in relation to cardiovascular mortality: the AtheroGene study (2008), J. Mol. Med., 86, 1153-1161.
[Hung 2008] Hung, T.H.; Chen, S.F.; Hsieh, C.C.; Hsu, J.J.; Li, M.J.; Yeh, Y.L.; Hsieh, T.T. Tumor necrosis factor-alpha converting enzyme in the human placenta throughout gestation (2008), Reprod. Sci., 15, 195-209.
[Oksala 2009] Oksala, N.; Levula, M.; Airla, N.; Pelto-Huikko, M.; Ortiz, R.M.; Jaervinen, O.; Salenius, J.P.; Ozsait, B.; Komurcu-Bayrak, E.; Erginel-Unaltuna, N.; Huovila, A.P.; Kytoemaeki, L.; Soini, J.T.; Kaehoenen, M.; Karhunen, P.J.; Laaksonen, R.; Lehtimaeki, T. ADAM-9, ADAM-15, and ADAM-17 are upregulated in macrophages in advanced human atherosclerotic plaques in aorta and carotid and femoral arteries--Tampere vascular study (2009), Ann. Med., 41, 279-290.
[Hiasa 2009] Hiasa, M.; Abe, M.; Nakano, A.; Oda, A.; Amou, H.; Kido, S.; Takeuchi, K.; Kagawa, K.; Yata, K.; Hashimoto, T.; Ozaki, S.; Asaoka, K.; Tanaka, E.; Moriyama, K.; Matsumoto, T. GM-CSF and IL-4 induce dendritic cell differentiation and disrupt osteoclastogenesis through M-CSF receptor shedding by up-regulation of TNF-alpha converting enzyme (TACE) (2009), Blood, 114, 4517-4526.
[Brill 2009] Brill, A.; Chauhan, A.K.; Canault, M.; Walsh, M.T.; Bergmeier, W.; Wagner, D.D. Oxidative stress activates ADAM17/TACE and induces its target receptor shedding in platelets in a p38-dependent fashion (2009), Cardiovasc. Res., 84, 137-144.
[Saha 2010] Saha, A.; Backert, S.; Hammond, C.E.; Gooz, M.; Smolka, A.J. Helicobacter pylori CagL activates ADAM17 to induce repression of the gastric H, K-ATPase alpha subunit (2010), Gastroenterology, 139, 239-248.
[Sisto 2009b] Sisto, M.; Lisi, S.; Lofrumento, D.D.; Frassanito, M.A.; Cucci, L.; DAmore, S.; Mitolo, V.; DAmore, M. Induction of TNF-alpha-converting enzyme-ectodomain shedding by pathogenic autoantibodies (2009), Int. Immunol., 21, 1341-1349.
[Szalad 2009] Szalad, A.; Katakowski, M.; Zheng, X.; Jiang, F.; Chopp, M. Transcription factor Sp1 induces ADAM17 and contributes to tumor cell invasiveness under hypoxia (2009), J. Exp. Clin. Cancer Res., 28, 129.
[Boutet 2009] Boutet, P.; Agüera-Gonzalez, S.; Atkinson, S.; Pennington, C.; Edwards, D.; Murphy, G.; Reyburn, H.; Valés-Gómez, M. Cutting edge: The metalloproteinase ADAM17/TNF-alpha-converting enzyme regulates proteolytic shedding of the MHC class I-related chain B protein (2009), J. Immunol., 182, 49-53.
[Hurst 2009] Hurst, L.A.; Bunning, R.A.; Couraud, P.O.; Romero, I.A.; Weksler, B.B.; Sharrack, B.; Woodroofe, M.N. Expression of ADAM-17, TIMP-3 and fractalkine in the human adult brain endothelial cell line, hCMEC/D3, following pro-inflammatory cytokine treatment (2009), J. Neuroimmunol., 210, 108-112.
[Kwak 2009] Kwak, H.I.; Mendoza, E.A.; Bayless, K.J. ADAM17 co-purifies with TIMP-3 and modulates endothelial invasion responses in three-dimensional collagen matrices (2009), Matrix Biol., 28, 470-479.
[Wu 2011] Wu, K.; Liao, M.; Liu, B.; Deng, Z. ADAM-17 over-expression in gallbladder carcinoma correlates with poor prognosis of patients (2011), Med. Oncol., 28, 475-480.
[Bostanci 2009] Bostanci, N.; Reddi, D.; Rangarajan, M.; Curtis, M.A.; Belibasakis, G.N. Porphyromonas gingivalis stimulates TACE production by T cells (2009), Oral Microbiol. Immunol., 24, 146-151.
[Yu 2010] Yu, W.; Tong, L.; Kim, S.; Wong, M.; Chen, L.; Yang, D.; Shankar, B.; Lavey, B.; Zhou, G.; Kosinski, A.; Rizvi, R.; Li, D.; Feltz, R.; Piwinski, J.; Rosner, K.; Shih, N.; Siddiqui, M.; Guo, Z.; Orth, P.; Shah, H.; Sun, J.; Umland, S.; Lundell, D.; Niu, X. Biaryl substituted hydantoin compounds as TACE inhibitors (2010), Bioorg. Med. Chem. Lett., 20, 5286-5289.
[Lee 2011] Lee, J.H.; Choi, Y.J.; Heo, S.H.; Lee, J.M.; Cho, J.Y. Tumor necrosis factor-alpha converting enzyme (TACE) increases RANKL expression in osteoblasts and serves as a potential biomarker of periodontitis (2011), BMB Rep., 44, 473-477.
[Baumgart 2010] Baumgart, A.; Seidl, S.; Vlachou, P.; Michel, L.; Mitova, N.; Schatz, N.; Specht, K.; Koch, I.; Schuster, T.; Grundler, R.; Kremer, M.; Fend, F.; Siveke, J.; Peschel, C.; Duyster, J.; Dechow, T. ADAM17 regulates epidermal growth factor receptor expression through the activation of Notch1 in non-small cell lung cancer (2010), Cancer Res., 70, 5368-5378.
[Malapeira 2011] Malapeira, J.; Esselens, C.; Bech-Serra, J.; Canals, F.; Arribas, J. ADAM17 (TACE) regulates TGFbeta signaling through the cleavage of vasorin (2011), Oncogene, 30, 1912-1922.
[Kuruppu 2014] Kuruppu, S.; Rajapakse, N.W.; Minond, D.; Smith, A.I. Production of soluble neprilysin by endothelial cells (2014), Biochem. Biophys. Res. Commun., 446, 423-427.
[Wang 2013] Wang, Y.; Wu, J.; Newton, R.; Bahaie, N.; Long, C.; Walcheck, B. ADAM17 cleaves CD16b (FcgammaRIIIb) in human neutrophils (2013), Biochim. Biophys. Acta, 1833, 680-685.
[Patel 2014] Patel, V.B.; Clarke, N.; Wang, Z.; Fan, D.; Parajuli, N.; Basu, R.; Putko, B.; Kassiri, Z.; Turner, A.J.; Oudit, G.Y. Angiotensin II induced proteolytic cleavage of myocardial ACE2 is mediated by TACE/ADAM-17: a positive feedback mechanism in the RAS (2014), J. Mol. Cell. Cardiol., 66, 167-176.
[Oikawa 2014] Oikawa, H.; Maesawa, C.; Tatemichi, Y.; Nishinari, Y.; Nishiya, M.; Mizugai, H.; Ikeda, A.; Oikawa, K.; Takikawa, Y.; Masuda, T. A disintegrin and metalloproteinase 17 (ADAM17) mediates epidermal growth factor receptor transactivation by angiotensin II on hepatic stellate cells (2014), Life Sci., 97, 137-144.
[Lin 2012] Lin, P.; Sun, X.; Feng, T.; Zou, H.; Jiang, Y.; Liu, Z.; Zhao, D.; Yu, X. ADAM17 regulates prostate cancer cell proliferation through mediating cell cycle progression by EGFR/PI3K/AKT pathway (2012), Mol. Cell. Biochem., 359, 235-243.
[Raikwar 2014] Raikwar, N.; Liu, K.; Thomas, C. N-terminal cleavage and release of the ectodomain of Flt1 is mediated via ADAM10 and ADAM 17 and regulated by VEGFR2 and the Flt1 intracellular domain (2014), PLoS ONE, 9, e112794.
[Duesterhoeft 2015] Duesterhoeft, S.; Michalek, M.; Kordowski, F.; Oldefest, M.; Sommer, A.; Roeseler, J.; Reiss, K.; Groetzinger, J.; Lorenzen, I. Extracellular juxtamembrane segment of ADAM17 interacts with membranes and is essential for its shedding activity (2015), Biochemistry, 54, 5791-5801 .
[Groth 2016] Groth, E.; Pruessmeyer, J.; Babendreyer, A.; Schumacher, J.; Pasqualon, T.; Dreymueller, D.; Higashiyama, S.; Lorenzen, I.; Groetzinger, J.; Cataldo, D.; Ludwig, A. Stimulated release and functional activity of surface expressed metalloproteinase ADAM17 in exosomes (2016), Biochim. Biophys. Acta, 1863, 2795-2808 .
[Qian 2016] Qian, M.; Shen, X.; Wang, H. The distinct role of ADAM17 in APP proteolysis and microglial activation related to Alzheimer's disease (2016), Cell. Mol. Neurobiol., 36, 471-482 .
[Shen 2018] Shen, M.; Hu, M.; Fedak, P.; Oudit, G.; Kassiri, Z. Cell-specific functions of ADAM17 regulate the progression of thoracic aortic aneurysm (2018), Circ. Res., 123, 372-388 .
[Li 2019] Li, W.; Wang, D.; Sun, X.; Zhang, Y.; Wang, L.; Suo, J. ADAM17 promotes lymph node metastasis in gastric cancer via activation of the Notch and Wnt signaling pathways (2019), Int. J. Mol. Med., 43, 914-926 .
[Pavlenko 2019] Pavlenko, E.; Cabron, A.; Arnold, P.; Dobert, J.; Rose-John, S.; Zunke, F. Functional characterization of colon cancer-associated mutations in ADAM17 Modifications in the pro-domain interfere with trafficking and maturation (2019), Int. J. Mol. Sci., 20, E2198 .
[Lorenzen 2016] Lorenzen, I.; Lokau, J.; Korpys, Y.; Oldefest, M.; Flynn, C.M.; Kuenzel, U.; Garbers, C.; Freeman, M.; Groetzinger, J.; Duesterhoeft, S. Control of ADAM17 activity by regulation of its cellular localisation (2016), Sci. Rep., 6, 35067 .
[Folkesson 2015] Folkesson, M.; Li, C.; Frebelius, S.; Swedenborg, J.; Wagsaeter, D.; Williams, K.J.; Eriksson, P.; Roy, J.; Liu, M.L. Proteolytically active ADAM10 and ADAM17 carried on membrane microvesicles in human abdominal aortic aneurysms (2015), Thromb. Haemost., 114, 1165-1174 .